# tyrosine-protein phosphatase non-receptor type 13
KEGG ortholog K02374
Symbol: PTPN13, FAP-1

## Pathways
Apoptosis (map04210)

## Functional classification
KEGG Orthology (KO) > Brite Hierarchies > Protein families: metabolism > Protein phosphatases and associated proteins
Protein phosphatases and associated proteins > Protein tyrosine phosphatases (PTPs) > Class I PTPs (Classical) > Non-receptor PTPs

## Genes in model organisms
Homo sapiens (human): PTPN13
Mus musculus (house mouse): Ptpn13
Caenorhabditis elegans (nematode): frm-5.1
Rattus norvegicus (rat): Ptpn13
Danio rerio (zebrafish): ptpn13

## Cross-references
GO: 0004725

## References
Villa F et al. Crystal structure of the PTPL1/FAP-1 human tyrosine phosphatase mutated in colorectal cancer: evidence for a second phosphotyrosine substrate recognition pocket. J Biol Chem 280:8180-7 (2005) doi:10.1074/jbc.M412211200
Ivanov VN et al. Opposite roles of FAP-1 and dynamin in the regulation of Fas (CD95) translocation to the cell surface and susceptibility to Fas ligand-mediated apoptosis. J Biol Chem 281:1840-52 (2006) doi:10.1074/jbc.M509866200
